G cgb02010 in Corynebacterium glutamicum ATCC 13032
Subsystem of iCBG21FR (BioModels MODEL2102050001), a genome-scale metabolic model of Corynebacterium glutamicum ATCC 13032. It holds 78 reactions and 85 genes.

1. L-alanine transport via ABC system (ALAabc)
   ATP [cytosol] + L-Alanine [extracellular space] + H2O [cytosol] -> Phosphate [cytosol] + L-Alanine [cytosol] + H+ [cytosol] + ADP [cytosol]
   Genes: lcl_NC_006958_1_prot_WP_011014850_1_1952

2. L-alanine transport via ABC system (periplasm) (ALAabcpp)
   L-Alanine [periplasm] + ATP [cytosol] + H2O [cytosol] -> L-Alanine [cytosol] + H+ [cytosol] + ADP [cytosol] + Phosphate [cytosol]
   Genes: lcl_NC_006958_1_prot_WP_003856680_1_904 or lcl_NC_006958_1_prot_WP_011014850_1_1952

3. D-alanyl-D-alanine (DalaDala) transport via ABC system (periplasm) (ALAALAabcpp)
   ATP [cytosol] + H2O [cytosol] + D-Alanyl-D-alanine [periplasm] -> Phosphate [cytosol] + D-Alanyl-D-alanine [cytosol] + H+ [cytosol] + ADP [cytosol]
   Genes: (lcl_NC_006958_1_prot_WP_003853884_1_2530 and lcl_NC_006958_1_prot_WP_003863669_1_2314) or (lcl_NC_006958_1_prot_WP_003863669_1_2314 and lcl_NC_006958_1_prot_WP_011015284_1_2532) or (lcl_NC_006958_1_prot_WP_003853884_1_2530 and lcl_NC_006958_1_prot_WP_003863669_1_2314 and lcl_NC_006958_1_prot_WP_011015284_1_2532) or (lcl_NC_006958_1_prot_WP_003853884_1_2530 and lcl_NC_006958_1_prot_WP_011015039_1_2205 and lcl_NC_006958_1_prot_WP_011015284_1_2532) or (lcl_NC_006958_1_prot_WP_003857497_1_1889 and lcl_NC_006958_1_prot_WP_011015284_1_2532 and lcl_NC_006958_1_prot_WP_011265986_1_2531) or (lcl_NC_006958_1_prot_WP_003857497_1_1889 and lcl_NC_006958_1_prot_WP_011015039_1_2205 and lcl_NC_006958_1_prot_WP_011015284_1_2532 and lcl_NC_006958_1_prot_WP_011265986_1_2531)

4. Butanesulfonate transport via ABC system (BUTSabc)
   Butanesulfonate [extracellular space] + ATP [cytosol] + H2O [cytosol] -> Butanesulfonate [cytosol] + Phosphate [cytosol] + H+ [cytosol] + ADP [cytosol]
   Genes: lcl_NC_006958_1_prot_WP_011014211_1_1185 and lcl_NC_006958_1_prot_WP_011015133_1_2331

5. Butanesulfonate transport via ABC system (periplasm) (BUTSO3abcpp)
   ATP [cytosol] + Butanesulfonate [periplasm] + H2O [cytosol] -> Butanesulfonate [cytosol] + H+ [cytosol] + ADP [cytosol] + Phosphate [cytosol]
   Genes: lcl_NC_006958_1_prot_WP_011014213_1_1187 or (lcl_NC_006958_1_prot_WP_011014211_1_1185 and lcl_NC_006958_1_prot_WP_011014212_1_1186) or (lcl_NC_006958_1_prot_WP_011014211_1_1185 and lcl_NC_006958_1_prot_WP_011014213_1_1187) or (lcl_NC_006958_1_prot_WP_011014212_1_1186 and lcl_NC_006958_1_prot_WP_011014213_1_1187) or (lcl_NC_006958_1_prot_WP_011014211_1_1185 and lcl_NC_006958_1_prot_WP_011014212_1_1186 and lcl_NC_006958_1_prot_WP_011014213_1_1187)

6. L-Cysteinylglycine (Cys-Gly) transport via ABC system (periplasm) (CGLYabcpp)
   ATP [cytosol] + Cys-Gly [periplasm] + H2O [cytosol] -> Phosphate [cytosol] + H+ [cytosol] + ADP [cytosol] + Cys-Gly [cytosol]
   Genes: (lcl_NC_006958_1_prot_WP_003857497_1_1889 and lcl_NC_006958_1_prot_WP_011015284_1_2532 and lcl_NC_006958_1_prot_WP_011265986_1_2531) or (lcl_NC_006958_1_prot_WP_003857497_1_1889 and lcl_NC_006958_1_prot_WP_011015039_1_2205 and lcl_NC_006958_1_prot_WP_011015284_1_2532 and lcl_NC_006958_1_prot_WP_011265986_1_2531)

7. Choline transport via ABC system (CHLabc)
   ATP [cytosol] + H2O [cytosol] + Choline [extracellular space] -> Phosphate [cytosol] + H+ [cytosol] + ADP [cytosol] + Choline [cytosol]
   Genes: lcl_NC_006958_1_prot_WP_011014850_1_1952 or (lcl_NC_006958_1_prot_WP_011014378_1_1418 and lcl_NC_006958_1_prot_WP_011265910_1_2133)

8. Cobalt transport via ABC system (COabc)
   ATP [cytosol] + H2O [cytosol] + Co2+ [extracellular space] -> Phosphate [cytosol] + Co2+ [cytosol] + H+ [cytosol] + ADP [cytosol]
   Genes: lcl_NC_006958_1_prot_WP_003862124_1_1046 or lcl_NC_006958_1_prot_WP_011014785_1_1858 or lcl_NC_006958_1_prot_WP_011014910_1_2033 or (lcl_NC_006958_1_prot_WP_003857456_1_1859 and lcl_NC_006958_1_prot_WP_011014540_1_1639 and lcl_NC_006958_1_prot_WP_011014785_1_1858)

9. Cobalt II transport via ABC system periplasm I (Cobalt2abcppI)
   ATP [cytosol] + Co2+ [periplasm] + H2O [cytosol] -> Phosphate [cytosol] + Co2+ [cytosol] + H+ [cytosol] + ADP [cytosol]
   Genes: lcl_NC_006958_1_prot_WP_011014910_1_2033

10. L-carnitine transport via ABC system (CRNabc)
   ATP [cytosol] + H2O [cytosol] + L-Carnitine [extracellular space] -> ADP [cytosol] + L-Carnitine [cytosol] + H+ [cytosol] + Phosphate [cytosol]
   Genes: lcl_NC_006958_1_prot_WP_011014850_1_1952 or (lcl_NC_006958_1_prot_WP_011014378_1_1418 and lcl_NC_006958_1_prot_WP_011265910_1_2133)

11. Chromate transport via ABC system (periplasm) (CRO4abcpp)
   ATP [cytosol] + Chromate [periplasm] + H2O [cytosol] -> Phosphate [cytosol] + Chromate [cytosol] + H+ [cytosol] + ADP [cytosol]
   Genes: lcl_NC_006958_1_prot_WP_011013479_1_216

12. CYTBD2
   Menaquinol 8 [cytosol] + 2 H+ [cytosol] + 0.5 O2 [cytosol] -> Menaquinone 8 [cytosol] + H2O [cytosol] + 2 H+ [extracellular space]
   Genes: lcl_NC_006958_1_prot_WP_011014154_1_1113 and lcl_NC_006958_1_prot_WP_011014156_1_1115 and lcl_NC_006958_1_prot_WP_011014157_1_1116 and lcl_NC_006958_1_prot_WP_041625656_1_1114

13. Dipeptide transport via ABC system  cgly (DIPEPabc15)
   Cys-Gly [extracellular space] + ATP [cytosol] + H2O [cytosol] -> H+ [cytosol] + ADP [cytosol] + Cys-Gly [cytosol] + Phosphate [cytosol]
   Genes: lcl_NC_006958_1_prot_WP_011014806_1_1888 and lcl_NC_006958_1_prot_WP_011265986_1_2531

14. Deoxyribose transport via ABC system (DRIBabc)
   ATP [cytosol] + Deoxyribose [extracellular space] + H2O [cytosol] -> Phosphate [cytosol] + Deoxyribose [cytosol] + H+ [cytosol] + ADP [cytosol]
   Genes: lcl_NC_006958_1_prot_WP_011014232_1_1215 and lcl_NC_006958_1_prot_WP_011014233_1_1216 and lcl_NC_006958_1_prot_WP_011265708_1_1217

15. Ethanesulfonate transport via ABC system (ETHSabc)
   ATP [cytosol] + H2O [cytosol] + Ethanesulfonate [extracellular space] -> Ethanesulfonate [cytosol] + Phosphate [cytosol] + H+ [cytosol] + ADP [cytosol]
   Genes: lcl_NC_006958_1_prot_WP_011014211_1_1185 and lcl_NC_006958_1_prot_WP_011015133_1_2331

16. Ethanesulfonate transport via ABC system (periplasm) (ETHSO3abcpp)
   Ethanesulfonate [periplasm] + H2O [cytosol] + ATP [cytosol] -> Ethanesulfonate [cytosol] + H+ [cytosol] + ADP [cytosol] + Phosphate [cytosol]
   Genes: lcl_NC_006958_1_prot_WP_011014213_1_1187 or (lcl_NC_006958_1_prot_WP_011014211_1_1185 and lcl_NC_006958_1_prot_WP_011014212_1_1186) or (lcl_NC_006958_1_prot_WP_011014211_1_1185 and lcl_NC_006958_1_prot_WP_011014213_1_1187) or (lcl_NC_006958_1_prot_WP_011014212_1_1186 and lcl_NC_006958_1_prot_WP_011014213_1_1187) or (lcl_NC_006958_1_prot_WP_011014211_1_1185 and lcl_NC_006958_1_prot_WP_011014212_1_1186 and lcl_NC_006958_1_prot_WP_011014213_1_1187)

17. Iron (II) transport via ABC system (FE2abc)
   Fe2+ [extracellular space] + ATP [cytosol] + H2O [cytosol] -> Phosphate [cytosol] + Fe2+ [cytosol] + H+ [cytosol] + ADP [cytosol]
   Genes: lcl_NC_006958_1_prot_WP_011015064_1_2240 or lcl_NC_006958_1_prot_WP_011265558_1_415 or (lcl_NC_006958_1_prot_WP_011014372_1_1410 and lcl_NC_006958_1_prot_WP_011014424_1_1484)

18. Iron (III) transport via ABC system (periplasm to cytoplasm) (FE3abcpp), EC 3.6.3.30
   ATP [cytosol] + Fe3+ [periplasm] + H2O [cytosol] -> Phosphate [cytosol] + Fe3+ [cytosol] + H+ [cytosol] + ADP [cytosol]
   Genes: lcl_NC_006958_1_prot_WP_011013642_1_414

19. Enterochelin transport (secretion periplasm) (FEENTERtex)
   H+ [periplasm] + Enterochelin [periplasm] -> H+ [cytosol] + Enterochelin [extracellular space]
   Genes: lcl_NC_006958_1_prot_WP_011015224_1_2454

20. Sn-glycerol-3-phosphoethanolamine transport via ABC system (periplasm) (G3PEabcpp)
   ATP [cytosol] + H2O [cytosol] + Sn-Glycero-3-phosphoethanolamine [periplasm] -> H+ [cytosol] + ADP [cytosol] + Sn-Glycero-3-phosphoethanolamine [cytosol] + Phosphate [cytosol]
   Genes: lcl_NC_006958_1_prot_WP_011013479_1_216

21. Gamma butyrobetaine transport in via ABC system (GBBTNabc)
   ATP [cytosol] + H2O [cytosol] + Gamma-butyrobetaine [extracellular space] -> Phosphate [cytosol] + H+ [cytosol] + ADP [cytosol] + Gamma-butyrobetaine [cytosol]
   Genes: lcl_NC_006958_1_prot_WP_011014378_1_1418 and lcl_NC_006958_1_prot_WP_011265910_1_2133

22. D-glucose transport via ABC system (GLCabc), EC 3.6.3.17
   ATP [cytosol] + D-Glucose [extracellular space] + H2O [cytosol] -> Phosphate [cytosol] + D-Glucose [cytosol] + H+ [cytosol] + ADP [cytosol]
   Genes: lcl_NC_006958_1_prot_WP_011013847_1_701 and lcl_NC_006958_1_prot_WP_011013848_1_702 and lcl_NC_006958_1_prot_WP_011013851_1_705

23. L-glutamine transport via ABC system (GLNabc), EC 3.6.3.21
   ATP [cytosol] + L-Glutamine [extracellular space] + H2O [cytosol] -> Phosphate [cytosol] + L-Glutamine [cytosol] + H+ [cytosol] + ADP [cytosol]
   Genes: lcl_NC_006958_1_prot_WP_003858826_1_1288 or lcl_NC_006958_1_prot_WP_011013931_1_832 or (lcl_NC_006958_1_prot_WP_011014778_1_1849 and lcl_NC_006958_1_prot_WP_011014779_1_1850 and lcl_NC_006958_1_prot_WP_011014780_1_1851 and lcl_NC_006958_1_prot_WP_011265847_1_1852)

24. Glycine transport via ABC system (GLYabcpp)
   ATP [cytosol] + H2O [cytosol] + Glycine [periplasm] -> Glycine [cytosol] + Phosphate [cytosol] + H+ [cytosol] + ADP [cytosol]
   Genes: lcl_NC_006958_1_prot_WP_003856680_1_904 or lcl_NC_006958_1_prot_WP_011014778_1_1849

25. Glycine betaine transport via ABC system (GLYBabc)
   Glycine betaine [extracellular space] + ATP [cytosol] + H2O [cytosol] -> H+ [cytosol] + ADP [cytosol] + Phosphate [cytosol] + Glycine betaine [cytosol]
   Genes: lcl_NC_006958_1_prot_WP_011014850_1_1952 or (lcl_NC_006958_1_prot_WP_011014378_1_1418 and lcl_NC_006958_1_prot_WP_011265910_1_2133)

26. Glycine betaine transport via ABC system (periplasm) (GLYBabcpp)
   ATP [cytosol] + H2O [cytosol] + Glycine betaine [periplasm] -> Phosphate [cytosol] + H+ [cytosol] + ADP [cytosol] + Glycine betaine [cytosol]
   Genes: lcl_NC_006958_1_prot_WP_011014377_1_1417

27. Sn-Glycerol 3-phosphate transport via ABC system (GLYC3Pabc), EC 3.6.3.20
   ATP [cytosol] + H2O [cytosol] + Glycerol 3-phosphate [extracellular space] -> Glycerol 3-phosphate [cytosol] + Phosphate [cytosol] + H+ [cytosol] + ADP [cytosol]
   Genes: lcl_NC_006958_1_prot_WP_011013851_1_705 or (lcl_NC_006958_1_prot_WP_011014325_1_1345 and lcl_NC_006958_1_prot_WP_011014326_1_1346 and lcl_NC_006958_1_prot_WP_011014327_1_1347 and lcl_NC_006958_1_prot_WP_011265737_1_1344)

28. Sn-Glycerol 3-phosphate transport via ABC system (periplasm) (GLYC3Pabcpp), EC 3.6.3.20
   ATP [cytosol] + Glycerol 3-phosphate [periplasm] + H2O [cytosol] -> Glycerol 3-phosphate [cytosol] + Phosphate [cytosol] + H+ [cytosol] + ADP [cytosol]
   Genes: lcl_NC_006958_1_prot_WP_011013479_1_216

29. Hexanesulfonate transport via ABC system (HEXSabc)
   ATP [cytosol] + Hexanesulfonate [extracellular space] + H2O [cytosol] -> Hexanesulfonate [cytosol] + H+ [cytosol] + ADP [cytosol] + Phosphate [cytosol]
   Genes: lcl_NC_006958_1_prot_WP_011014211_1_1185 and lcl_NC_006958_1_prot_WP_011015133_1_2331

30. L-histidine transport via ABC system (periplasm) (HISabcpp), EC 3.6.3.21
   ATP [cytosol] + L-Histidine [periplasm] + H2O [cytosol] -> Phosphate [cytosol] + L-Histidine [cytosol] + H+ [cytosol] + ADP [cytosol]
   Genes: lcl_NC_006958_1_prot_WP_003856680_1_904 or lcl_NC_006958_1_prot_WP_003858826_1_1288 or lcl_NC_006958_1_prot_WP_011014778_1_1849 or (lcl_NC_006958_1_prot_WP_003858824_1_1289 and lcl_NC_006958_1_prot_WP_003858826_1_1288)

31. L-isoleucine transport via ABC system (ILEabc)
   L-Isoleucine [extracellular space] + ATP [cytosol] + H2O [cytosol] -> L-Isoleucine [cytosol] + ADP [cytosol] + H+ [cytosol] + Phosphate [cytosol]
   Genes: lcl_NC_006958_1_prot_WP_011014850_1_1952

32. L-isoleucine transport via ABC system (periplasm) (ILEabcpp)
   ATP [cytosol] + L-Isoleucine [periplasm] + H2O [cytosol] -> Phosphate [cytosol] + L-Isoleucine [cytosol] + H+ [cytosol] + ADP [cytosol]
   Genes: lcl_NC_006958_1_prot_WP_011014778_1_1849 or lcl_NC_006958_1_prot_WP_011014850_1_1952

33. Inositol transport in via ABC transport (INSTabc)
   ATP [cytosol] + Myo-Inositol [extracellular space] + H2O [cytosol] -> Myo-Inositol [cytosol] + Phosphate [cytosol] + H+ [cytosol] + ADP [cytosol]
   Genes: lcl_NC_006958_1_prot_WP_011013479_1_216

34. Isethionate transport via ABC system (periplasm) (ISETACabcpp)
   ATP [cytosol] + Isethionic acid [periplasm] + H2O [cytosol] -> H+ [cytosol] + ADP [cytosol] + Isethionic acid [cytosol] + Phosphate [cytosol]
   Genes: lcl_NC_006958_1_prot_WP_011014213_1_1187 or (lcl_NC_006958_1_prot_WP_011014211_1_1185 and lcl_NC_006958_1_prot_WP_011014212_1_1186) or (lcl_NC_006958_1_prot_WP_011014211_1_1185 and lcl_NC_006958_1_prot_WP_011014213_1_1187) or (lcl_NC_006958_1_prot_WP_011014212_1_1186 and lcl_NC_006958_1_prot_WP_011014213_1_1187) or (lcl_NC_006958_1_prot_WP_011014211_1_1185 and lcl_NC_006958_1_prot_WP_011014212_1_1186 and lcl_NC_006958_1_prot_WP_011014213_1_1187)

35. Isethionate transport via ABC system (ISTNTabc)
   Isethionate [extracellular space] + H2O [cytosol] + ATP [cytosol] -> Isethionate [cytosol] + ADP [cytosol] + H+ [cytosol] + Phosphate [cytosol]
   Genes: lcl_NC_006958_1_prot_WP_011014211_1_1185 and lcl_NC_006958_1_prot_WP_011015133_1_2331

36. Lactose transport via ABC system (import) (LCTSabc)
   Lactose [extracellular space] + ATP [cytosol] + H2O [cytosol] -> Lactose [cytosol] + H+ [cytosol] + ADP [cytosol] + Phosphate [cytosol]
   Genes: lcl_NC_006958_1_prot_WP_004567523_1_2337 or (lcl_NC_006958_1_prot_WP_004567523_1_2337 and lcl_NC_006958_1_prot_WP_011015137_1_2336)

37. L-leucine transport via ABC system (LEUabc)
   ATP [cytosol] + L-Leucine [extracellular space] + H2O [cytosol] -> L-Leucine [cytosol] + H+ [cytosol] + ADP [cytosol] + Phosphate [cytosol]
   Genes: lcl_NC_006958_1_prot_WP_011014850_1_1952

38. L-leucine transport via ABC system (periplasm) (LEUabcpp)
   ATP [cytosol] + L-Leucine [periplasm] + H2O [cytosol] -> Phosphate [cytosol] + L-Leucine [cytosol] + H+ [cytosol] + ADP [cytosol]
   Genes: lcl_NC_006958_1_prot_WP_003856680_1_904 or lcl_NC_006958_1_prot_WP_011014778_1_1849 or lcl_NC_006958_1_prot_WP_011014850_1_1952

39. Maltose transport via ABC system (MALTabc), EC 3.6.3.19
   ATP [cytosol] + Maltose [extracellular space] + H2O [cytosol] -> H+ [cytosol] + Maltose [cytosol] + ADP [cytosol] + Phosphate [cytosol]
   Genes: lcl_NC_006958_1_prot_WP_004567523_1_2337 or lcl_NC_006958_1_prot_WP_011013642_1_414 or lcl_NC_006958_1_prot_WP_011013851_1_705 or (lcl_NC_006958_1_prot_WP_011013847_1_701 and lcl_NC_006958_1_prot_WP_011013848_1_702 and lcl_NC_006958_1_prot_WP_011013851_1_705)

40. MALTHPabc
   ATP [cytosol] + Maltoheptaose [extracellular space] + H2O [cytosol] -> Maltoheptaose [cytosol] + Phosphate [cytosol] + H+ [cytosol] + ADP [cytosol]
   Genes: lcl_NC_006958_1_prot_WP_011013847_1_701 and lcl_NC_006958_1_prot_WP_011013848_1_702 and lcl_NC_006958_1_prot_WP_011013851_1_705

41. Maltohexaose transport via ABC system (MALTHXabc)
   Maltohexaose [extracellular space] + ATP [cytosol] + H2O [cytosol] -> Phosphate [cytosol] + Maltohexaose [cytosol] + H+ [cytosol] + ADP [cytosol]
   Genes: lcl_NC_006958_1_prot_WP_011013642_1_414

42. Maltohexaose transport via ABC system (periplasm) (MALTHXabcpp)
   ATP [cytosol] + Maltohexaose [periplasm] + H2O [cytosol] -> Phosphate [cytosol] + Maltohexaose [cytosol] + H+ [cytosol] + ADP [cytosol]
   Genes: lcl_NC_006958_1_prot_WP_011013642_1_414 or (lcl_NC_006958_1_prot_WP_011013642_1_414 and lcl_NC_006958_1_prot_WP_011013850_1_704)

43. Maltopentaose transport via ABC system (MALTPTabc)
   ATP [cytosol] + Maltopentaose [extracellular space] + H2O [cytosol] -> Phosphate [cytosol] + H+ [cytosol] + ADP [cytosol] + Maltopentaose [cytosol]
   Genes: lcl_NC_006958_1_prot_WP_011013642_1_414

44. Maltotriose transport via ABC system (MALTTRabc), EC 3.6.3.-
   ATP [cytosol] + Maltotriose [extracellular space] + H2O [cytosol] -> Phosphate [cytosol] + Maltotriose [cytosol] + H+ [cytosol] + ADP [cytosol]
   Genes: lcl_NC_006958_1_prot_WP_011013642_1_414

45. Maltotetraose transport via ABC system (MALTTTRabc), EC 3.6.3.-
   ATP [cytosol] + H2O [cytosol] + Maltotetraose [extracellular space] -> Phosphate [cytosol] + Maltotetraose [cytosol] + H+ [cytosol] + ADP [cytosol]
   Genes: lcl_NC_006958_1_prot_WP_011013642_1_414

46. L-methionine transport via ABC system (METabc)
   ATP [cytosol] + L-Methionine [extracellular space] + H2O [cytosol] -> L-Methionine [cytosol] + Phosphate [cytosol] + H+ [cytosol] + ADP [cytosol]
   Genes: (lcl_NC_006958_1_prot_WP_003854626_1_614 and lcl_NC_006958_1_prot_WP_003854632_1_615) or (lcl_NC_006958_1_prot_WP_003854632_1_615 and lcl_NC_006958_1_prot_WP_011013784_1_616)

47. Methanesulfonate transport via ABC system (MSO3abc)
   ATP [cytosol] + H2O [cytosol] + Methanesulfonate [extracellular space] -> H+ [cytosol] + ADP [cytosol] + Methanesulfonate [cytosol] + Phosphate [cytosol]
   Genes: lcl_NC_006958_1_prot_WP_011014211_1_1185 and lcl_NC_006958_1_prot_WP_011015133_1_2331

48. Nickel transport via ABC system (uptake, periplasm) (NI2uabcpp), EC 3.6.3.24
   ATP [cytosol] + Nickel [periplasm] + H2O [cytosol] -> Phosphate [cytosol] + H+ [cytosol] + ADP [cytosol] + Nickel [cytosol]
   Genes: lcl_NC_006958_1_prot_WP_011014785_1_1858 or lcl_NC_006958_1_prot_WP_011014910_1_2033 or (lcl_NC_006958_1_prot_WP_011014540_1_1639 and lcl_NC_006958_1_prot_WP_011015120_1_2316)

49. Nitrate transport via ABC system (periplasm) (NO3abcpp), EC 3.6.3.26
   Nitrate [periplasm] + ATP [cytosol] + H2O [cytosol] -> Phosphate [cytosol] + H+ [cytosol] + ADP [cytosol] + Nitrate [cytosol]
   Genes: lcl_NC_006958_1_prot_1237 and lcl_NC_006958_1_prot_WP_011014250_1_1238

50. Phosphate transport via ABC system (PIabc), EC 3.6.3.27
   ATP [cytosol] + Phosphate [extracellular space] + H2O [cytosol] -> ADP [cytosol] + H+ [cytosol] + 2 Phosphate [cytosol]
   Genes: lcl_NC_006958_1_prot_WP_011014425_1_1485 or lcl_NC_006958_1_prot_WP_011015221_1_2451 or (lcl_NC_006958_1_prot_WP_011015222_1_2452 and lcl_NC_006958_1_prot_WP_011015224_1_2454 and lcl_NC_006958_1_prot_WP_011265971_1_2453)

51. Phosphate transport via ABC system (uptake, periplasm) (PIuabcpp), EC 3.6.3.27
   ATP [cytosol] + Phosphate [periplasm] + H2O [cytosol] -> H+ [cytosol] + ADP [cytosol] + 2 Phosphate [cytosol]
   Genes: (lcl_NC_006958_1_prot_WP_011015222_1_2452 and lcl_NC_006958_1_prot_WP_011015224_1_2454) or (lcl_NC_006958_1_prot_WP_011015222_1_2452 and lcl_NC_006958_1_prot_WP_011015224_1_2454 and lcl_NC_006958_1_prot_WP_011265971_1_2453)

52. L-proline transport via ABC system (PROabc)
   ATP [cytosol] + L-Proline [extracellular space] + H2O [cytosol] -> L-Proline [cytosol] + Phosphate [cytosol] + H+ [cytosol] + ADP [cytosol]
   Genes: lcl_NC_006958_1_prot_WP_011014089_1_1028 or lcl_NC_006958_1_prot_WP_011014850_1_1952

53. L-proline transport via ABC system (periplasm) (PROabcpp)
   ATP [cytosol] + H2O [cytosol] + L-Proline [periplasm] -> L-Proline [cytosol] + H+ [cytosol] + ADP [cytosol] + Phosphate [cytosol]
   Genes: lcl_NC_006958_1_prot_WP_003856680_1_904 or lcl_NC_006958_1_prot_WP_011013931_1_832 or lcl_NC_006958_1_prot_WP_011014377_1_1417 or lcl_NC_006958_1_prot_WP_011014778_1_1849

54. L-Prolinylglycine (Pro-Gly) transport via ABC system (periplasm) (PROGLYabcpp)
   ATP [cytosol] + L-Prolinylglycine [periplasm] + H2O [cytosol] -> L-Prolinylglycine [cytosol] + Phosphate [cytosol] + H+ [cytosol] + ADP [cytosol]
   Genes: (lcl_NC_006958_1_prot_WP_003857497_1_1889 and lcl_NC_006958_1_prot_WP_011015284_1_2532 and lcl_NC_006958_1_prot_WP_011265986_1_2531) or (lcl_NC_006958_1_prot_WP_003857497_1_1889 and lcl_NC_006958_1_prot_WP_011015039_1_2205 and lcl_NC_006958_1_prot_WP_011015284_1_2532 and lcl_NC_006958_1_prot_WP_011265986_1_2531)

55. Putrescine transport via ABC system (PTRCabc), EC 3.6.3.31
   ATP [cytosol] + H2O [cytosol] + Putrescine [extracellular space] -> Putrescine [cytosol] + Phosphate [cytosol] + H+ [cytosol] + ADP [cytosol]
   Genes: lcl_NC_006958_1_prot_WP_011013479_1_216 or lcl_NC_006958_1_prot_WP_011013642_1_414 or (lcl_NC_006958_1_prot_WP_011013642_1_414 and lcl_NC_006958_1_prot_WP_011013644_1_416)

56. Putrescine transport via ABC system (periplasm) (PTRCabcpp), EC 3.6.3.31
   ATP [cytosol] + H2O [cytosol] + Putrescine [periplasm] -> Putrescine [cytosol] + Phosphate [cytosol] + H+ [cytosol] + ADP [cytosol]
   Genes: lcl_NC_006958_1_prot_WP_011013479_1_216 or lcl_NC_006958_1_prot_WP_011013642_1_414 or lcl_NC_006958_1_prot_WP_011014540_1_1639 or lcl_NC_006958_1_prot_WP_011265910_1_2133 or (lcl_NC_006958_1_prot_WP_011013642_1_414 and lcl_NC_006958_1_prot_WP_011013644_1_416) or (lcl_NC_006958_1_prot_WP_011014540_1_1639 and lcl_NC_006958_1_prot_WP_011015122_1_2318)

57. D-ribose transport via ABC system (periplasm) (RIBabcpp), EC 3.6.3.17
   ATP [cytosol] + H2O [cytosol] + D-Ribose [periplasm] -> H+ [cytosol] + ADP [cytosol] + Phosphate [cytosol] + D-Ribose [cytosol]
   Genes: lcl_NC_006958_1_prot_WP_011013333_1_33 or lcl_NC_006958_1_prot_WP_011013968_1_885 or lcl_NC_006958_1_prot_WP_011014110_1_1052 or lcl_NC_006958_1_prot_WP_011014236_1_1219 or (lcl_NC_006958_1_prot_WP_011013333_1_33 and lcl_NC_006958_1_prot_WP_011265708_1_1217) or (lcl_NC_006958_1_prot_WP_011014235_1_1218 and lcl_NC_006958_1_prot_WP_011014236_1_1219) or (lcl_NC_006958_1_prot_WP_011014235_1_1218 and lcl_NC_006958_1_prot_WP_011265708_1_1217) or (lcl_NC_006958_1_prot_WP_011014235_1_1218 and lcl_NC_006958_1_prot_WP_011014236_1_1219 and lcl_NC_006958_1_prot_WP_011265708_1_1217)

58. D ribose transport out via ABC system (RIBabc1)
   ATP [cytosol] + D-Ribose [cytosol] + H2O [cytosol] -> Phosphate [cytosol] + D-Ribose [extracellular space] + H+ [cytosol] + ADP [cytosol]
   Genes: lcl_NC_006958_1_prot_WP_011014232_1_1215 and lcl_NC_006958_1_prot_WP_011014233_1_1216 and lcl_NC_006958_1_prot_WP_011265708_1_1217

59. D-ribose transport via ABC system (RIBabc), EC 3.6.3.17
   ATP [cytosol] + D-Ribose [extracellular space] + H2O [cytosol] -> D-Ribose [cytosol] + H+ [cytosol] + ADP [cytosol] + Phosphate [cytosol]
   Genes: lcl_NC_006958_1_prot_WP_011013333_1_33 or lcl_NC_006958_1_prot_WP_011014233_1_1216 or (lcl_NC_006958_1_prot_WP_011013333_1_33 and lcl_NC_006958_1_prot_WP_011015259_1_2506) or (lcl_NC_006958_1_prot_WP_011013847_1_701 and lcl_NC_006958_1_prot_WP_011013848_1_702 and lcl_NC_006958_1_prot_WP_011013851_1_705) or (lcl_NC_006958_1_prot_WP_011014232_1_1215 and lcl_NC_006958_1_prot_WP_011014233_1_1216 and lcl_NC_006958_1_prot_WP_011265708_1_1217) or (lcl_NC_006958_1_prot_WP_011014235_1_1218 and lcl_NC_006958_1_prot_WP_011014236_1_1219 and lcl_NC_006958_1_prot_WP_011265708_1_1217)

60. Salmochelin S4 Fe III transport via ton system extracellular (SALCHS4FEtonex)
   H+ [periplasm] + Salmochelin-S4-Fe-III [extracellular space] -> Salmochelin-S4-Fe-III [periplasm] + H+ [cytosol]
   Genes: lcl_NC_006958_1_prot_WP_011013837_1_689 and lcl_NC_006958_1_prot_WP_011014236_1_1219

61. Sulfite transport via ABC system (periplasm) (SO3abcpp)
   Sulfite [periplasm] + ATP [cytosol] + H2O [cytosol] -> Sulfite [cytosol] + ADP [cytosol] + H+ [cytosol] + Phosphate [cytosol]
   Genes: lcl_NC_006958_1_prot_WP_011013479_1_216

62. Spermidine transport via ABC system (SPMDabc), EC 3.6.3.31
   Spermidine [extracellular space] + ATP [cytosol] + H2O [cytosol] -> Spermidine [cytosol] + Phosphate [cytosol] + H+ [cytosol] + ADP [cytosol]
   Genes: lcl_NC_006958_1_prot_WP_011013479_1_216 or lcl_NC_006958_1_prot_WP_011013642_1_414 or (lcl_NC_006958_1_prot_WP_011013642_1_414 and lcl_NC_006958_1_prot_WP_011013644_1_416)

63. Spermidine transport via ABC system (periplasm) (SPMDabcpp), EC 3.6.3.31
   H2O [cytosol] + ATP [cytosol] + Spermidine [periplasm] -> Spermidine [cytosol] + Phosphate [cytosol] + H+ [cytosol] + ADP [cytosol]
   Genes: lcl_NC_006958_1_prot_WP_011013479_1_216 or lcl_NC_006958_1_prot_WP_011013642_1_414 or (lcl_NC_006958_1_prot_WP_011013642_1_414 and lcl_NC_006958_1_prot_WP_011013644_1_416)

64. Sucrose ABC transporter (periplasm) (SUCRabcpp_syn)
   H2O [cytosol] + Sucrose [periplasm] + ATP [cytosol] -> H+ [cytosol] + Phosphate [cytosol] + Sucrose [cytosol] + ADP [cytosol]
   Genes: lcl_NC_006958_1_prot_WP_011013479_1_216

65. Sulfoacetate transport via ABC system (SULAabc)
   ATP [cytosol] + H2O [cytosol] + Sulfoacetate [extracellular space] -> Phosphate [cytosol] + Sulfoacetate [cytosol] + H+ [cytosol] + ADP [cytosol]
   Genes: lcl_NC_006958_1_prot_WP_011014211_1_1185 and lcl_NC_006958_1_prot_WP_011015133_1_2331

66. Sulfate transport via ABC system (SULabc), EC 3.6.3.25
   ATP [cytosol] + H2O [cytosol] + Sulfate [extracellular space] -> Sulfate [cytosol] + H+ [cytosol] + ADP [cytosol] + Phosphate [cytosol]
   Genes: lcl_NC_006958_1_prot_WP_011013642_1_414 or lcl_NC_006958_1_prot_WP_011014079_1_1018 or lcl_NC_006958_1_prot_WP_011265910_1_2133 or (lcl_NC_006958_1_prot_WP_011013477_1_213 and lcl_NC_006958_1_prot_WP_011015128_1_2324)

67. Sulfoacetate transport via ABC system (periplasm) (SULFACabcpp)
   ATP [cytosol] + H2O [cytosol] + Sulfoacetate [periplasm] -> H+ [cytosol] + ADP [cytosol] + Sulfoacetate [cytosol] + Phosphate [cytosol]
   Genes: lcl_NC_006958_1_prot_WP_011014213_1_1187 or (lcl_NC_006958_1_prot_WP_011014211_1_1185 and lcl_NC_006958_1_prot_WP_011014212_1_1186) or (lcl_NC_006958_1_prot_WP_011014211_1_1185 and lcl_NC_006958_1_prot_WP_011014213_1_1187) or (lcl_NC_006958_1_prot_WP_011014212_1_1186 and lcl_NC_006958_1_prot_WP_011014213_1_1187) or (lcl_NC_006958_1_prot_WP_011014211_1_1185 and lcl_NC_006958_1_prot_WP_011014212_1_1186 and lcl_NC_006958_1_prot_WP_011014213_1_1187)

68. Taurine transport via ABC system (TAURabc), EC 3.6.3.36
   ATP [cytosol] + H2O [cytosol] + Taurine [extracellular space] -> ADP [cytosol] + H+ [cytosol] + Taurine [cytosol] + Phosphate [cytosol]
   Genes: lcl_NC_006958_1_prot_WP_011014211_1_1185 and lcl_NC_006958_1_prot_WP_011015133_1_2331

69. L-threonine transport via ABC system (THRabc)
   L-Threonine [extracellular space] + ATP [cytosol] + H2O [cytosol] -> L-Threonine [cytosol] + Phosphate [cytosol] + H+ [cytosol] + ADP [cytosol]
   Genes: lcl_NC_006958_1_prot_WP_011014850_1_1952

70. L-threonine transport via ABC system (periplasm) (THRabcpp)
   ATP [cytosol] + L-Threonine [periplasm] + H2O [cytosol] -> L-Threonine [cytosol] + Phosphate [cytosol] + H+ [cytosol] + ADP [cytosol]
   Genes: lcl_NC_006958_1_prot_WP_011014850_1_1952

71. Trehalose  transport via ABC system (TREabc)
   ATP [cytosol] + Trehalose [extracellular space] + H2O [cytosol] -> Phosphate [cytosol] + H+ [cytosol] + ADP [cytosol] + Trehalose [cytosol]
   Genes: lcl_NC_006958_1_prot_WP_011013847_1_701 and lcl_NC_006958_1_prot_WP_011013848_1_702 and lcl_NC_006958_1_prot_WP_011013851_1_705

72. Thiosulfate transport via ABC system (TSULabc), EC 3.6.3.25
   Thiosulfate [extracellular space] + H2O [cytosol] + ATP [cytosol] -> Phosphate [cytosol] + H+ [cytosol] + Thiosulfate [cytosol] + ADP [cytosol]
   Genes: lcl_NC_006958_1_prot_WP_011013642_1_414 or lcl_NC_006958_1_prot_WP_011014079_1_1018 or lcl_NC_006958_1_prot_WP_011265910_1_2133 or (lcl_NC_006958_1_prot_WP_011013477_1_213 and lcl_NC_006958_1_prot_WP_011015128_1_2324)

73. Thiosulfate transport via ABC system (periplasm) (TSULabcpp), EC 3.6.3.25
   H2O [cytosol] + ATP [cytosol] + Thiosulfate [periplasm] -> Thiosulfate [cytosol] + Phosphate [cytosol] + ADP [cytosol] + H+ [cytosol]
   Genes: lcl_NC_006958_1_prot_WP_011013477_1_213 or lcl_NC_006958_1_prot_WP_011013479_1_216 or (lcl_NC_006958_1_prot_WP_011013477_1_213 and lcl_NC_006958_1_prot_WP_011013479_1_216) or (lcl_NC_006958_1_prot_WP_011013477_1_213 and lcl_NC_006958_1_prot_WP_011015128_1_2324)

74. Urea transport via ABC system (periplasm) (UREAabcpp)
   ATP [cytosol] + Urea [periplasm] + H2O [cytosol] -> H+ [cytosol] + ADP [cytosol] + Urea [cytosol] + Phosphate [cytosol]
   Genes: lcl_NC_006958_1_prot_WP_003856680_1_904 and lcl_NC_006958_1_prot_WP_003860043_1_903 and lcl_NC_006958_1_prot_WP_011013983_1_905 and lcl_NC_006958_1_prot_WP_011013984_1_906 and lcl_NC_006958_1_prot_WP_011013985_1_907

75. L-valine transport via ABC system (VALabc)
   ATP [cytosol] + H2O [cytosol] + L-Valine [extracellular space] -> H+ [cytosol] + ADP [cytosol] + Phosphate [cytosol] + L-Valine [cytosol]
   Genes: lcl_NC_006958_1_prot_WP_011014850_1_1952

76. L-valine transport via ABC system (periplasm) (VALabcpp)
   ATP [cytosol] + L-Valine [periplasm] + H2O [cytosol] -> Phosphate [cytosol] + L-Valine [cytosol] + H+ [cytosol] + ADP [cytosol]
   Genes: lcl_NC_006958_1_prot_WP_011014778_1_1849 or lcl_NC_006958_1_prot_WP_011014850_1_1952

77. D-xylose transport via ABC system (XYLabc)
   D-Xylose [extracellular space] + H2O [cytosol] + ATP [cytosol] -> D-Xylose [cytosol] + H+ [cytosol] + ADP [cytosol] + Phosphate [cytosol]
   Genes: lcl_NC_006958_1_prot_WP_011013332_1_31 or lcl_NC_006958_1_prot_WP_011015284_1_2532 or (lcl_NC_006958_1_prot_WP_011013847_1_701 and lcl_NC_006958_1_prot_WP_011013848_1_702 and lcl_NC_006958_1_prot_WP_011013851_1_705)

78. Zinc transport via ABC system (ZNabc), EC 3.6.3.5
   ATP [cytosol] + H2O [cytosol] + Zinc [extracellular space] -> H+ [cytosol] + Zinc [cytosol] + ADP [cytosol] + Phosphate [cytosol]
   Genes: lcl_NC_006958_1_prot_WP_011014351_1_1380 or lcl_NC_006958_1_prot_WP_011015261_1_2508 or (lcl_NC_006958_1_prot_WP_011013330_1_29 and lcl_NC_006958_1_prot_WP_011014319_1_1337 and lcl_NC_006958_1_prot_WP_011015260_1_2507)

Genes: lcl_NC_006958_1_prot_WP_011014850_1_1952, lcl_NC_006958_1_prot_WP_003856680_1_904, lcl_NC_006958_1_prot_WP_003853884_1_2530, lcl_NC_006958_1_prot_WP_003863669_1_2314, lcl_NC_006958_1_prot_WP_011015284_1_2532, lcl_NC_006958_1_prot_WP_011015039_1_2205, lcl_NC_006958_1_prot_WP_003857497_1_1889, lcl_NC_006958_1_prot_WP_011265986_1_2531, lcl_NC_006958_1_prot_WP_011014211_1_1185, lcl_NC_006958_1_prot_WP_011015133_1_2331, lcl_NC_006958_1_prot_WP_011014213_1_1187, lcl_NC_006958_1_prot_WP_011014212_1_1186, lcl_NC_006958_1_prot_WP_011014378_1_1418, lcl_NC_006958_1_prot_WP_011265910_1_2133, lcl_NC_006958_1_prot_WP_003862124_1_1046, lcl_NC_006958_1_prot_WP_011014785_1_1858, lcl_NC_006958_1_prot_WP_011014910_1_2033, lcl_NC_006958_1_prot_WP_003857456_1_1859, lcl_NC_006958_1_prot_WP_011014540_1_1639, lcl_NC_006958_1_prot_WP_011013479_1_216, lcl_NC_006958_1_prot_WP_011014154_1_1113, lcl_NC_006958_1_prot_WP_011014156_1_1115, lcl_NC_006958_1_prot_WP_011014157_1_1116, lcl_NC_006958_1_prot_WP_041625656_1_1114, lcl_NC_006958_1_prot_WP_011014806_1_1888, lcl_NC_006958_1_prot_WP_011014232_1_1215, lcl_NC_006958_1_prot_WP_011014233_1_1216, lcl_NC_006958_1_prot_WP_011265708_1_1217, lcl_NC_006958_1_prot_WP_011015064_1_2240, lcl_NC_006958_1_prot_WP_011265558_1_415, lcl_NC_006958_1_prot_WP_011014372_1_1410, lcl_NC_006958_1_prot_WP_011014424_1_1484, lcl_NC_006958_1_prot_WP_011013642_1_414, lcl_NC_006958_1_prot_WP_011015224_1_2454, lcl_NC_006958_1_prot_WP_011013847_1_701, lcl_NC_006958_1_prot_WP_011013848_1_702, lcl_NC_006958_1_prot_WP_011013851_1_705, lcl_NC_006958_1_prot_WP_003858826_1_1288, lcl_NC_006958_1_prot_WP_011013931_1_832, lcl_NC_006958_1_prot_WP_011014778_1_1849, lcl_NC_006958_1_prot_WP_011014779_1_1850, lcl_NC_006958_1_prot_WP_011014780_1_1851, lcl_NC_006958_1_prot_WP_011265847_1_1852, lcl_NC_006958_1_prot_WP_011014377_1_1417, lcl_NC_006958_1_prot_WP_011014325_1_1345, lcl_NC_006958_1_prot_WP_011014326_1_1346, lcl_NC_006958_1_prot_WP_011014327_1_1347, lcl_NC_006958_1_prot_WP_011265737_1_1344, lcl_NC_006958_1_prot_WP_003858824_1_1289, lcl_NC_006958_1_prot_WP_004567523_1_2337, lcl_NC_006958_1_prot_WP_011015137_1_2336, lcl_NC_006958_1_prot_WP_011013850_1_704, lcl_NC_006958_1_prot_WP_003854626_1_614, lcl_NC_006958_1_prot_WP_003854632_1_615, lcl_NC_006958_1_prot_WP_011013784_1_616, lcl_NC_006958_1_prot_WP_011015120_1_2316, lcl_NC_006958_1_prot_1237, lcl_NC_006958_1_prot_WP_011014250_1_1238, lcl_NC_006958_1_prot_WP_011014425_1_1485, lcl_NC_006958_1_prot_WP_011015221_1_2451, lcl_NC_006958_1_prot_WP_011015222_1_2452, lcl_NC_006958_1_prot_WP_011265971_1_2453, lcl_NC_006958_1_prot_WP_011014089_1_1028, lcl_NC_006958_1_prot_WP_011013644_1_416, lcl_NC_006958_1_prot_WP_011015122_1_2318, lcl_NC_006958_1_prot_WP_011013333_1_33, lcl_NC_006958_1_prot_WP_011015259_1_2506, lcl_NC_006958_1_prot_WP_011014235_1_1218, lcl_NC_006958_1_prot_WP_011014236_1_1219, lcl_NC_006958_1_prot_WP_011013968_1_885, lcl_NC_006958_1_prot_WP_011014110_1_1052, lcl_NC_006958_1_prot_WP_011013837_1_689, lcl_NC_006958_1_prot_WP_011014079_1_1018, lcl_NC_006958_1_prot_WP_011013477_1_213, lcl_NC_006958_1_prot_WP_011015128_1_2324, lcl_NC_006958_1_prot_WP_003860043_1_903, lcl_NC_006958_1_prot_WP_011013983_1_905, lcl_NC_006958_1_prot_WP_011013984_1_906, lcl_NC_006958_1_prot_WP_011013985_1_907, lcl_NC_006958_1_prot_WP_011013332_1_31, lcl_NC_006958_1_prot_WP_011014351_1_1380, lcl_NC_006958_1_prot_WP_011015261_1_2508, lcl_NC_006958_1_prot_WP_011013330_1_29, lcl_NC_006958_1_prot_WP_011014319_1_1337, lcl_NC_006958_1_prot_WP_011015260_1_2507